SynGO synapse annotation of AP2S1
GO-CAM causal activity model. Organism: Homo sapiens.
Rationale: rule: NAS_CPLX_2 rationale: The AP2 clathrin adapter is generally accepted to be a heterotetramer with subunit composition (AP2A1 OR AP2A2), AP2M1, AP2B1, AP2S1. Note that two gene paralogs are known for the alpha subunit (AP2A). Using an dominant negative peptide of the AP2B1 subunit the AP2 complex is shown to be involved in 'synaptic vesicle endocytosis (GO:0048488)'. Transfer of this annotation to the obligatory AP2M1 and AP2S1 subunitsis trivial based on the established protein composition of the AP2 complex. P_ref BP: [human AP2B1] SynGO ID 2739 (PMID:11102472, EM) P_inf CC: [AP2S1_MOUSE] SynGO ID 3937 (PMID:25211037, proteomics) Complex membership: AP2S1 protein is a fixed member of the AP2 clathrin adapter: - Shown in crystal structure (PMID:26960121, see Fig.1+2). Literal excerpt: "AP2 is a large (300kDa) heterotetrameric complex comprising large α and β2 subunits, a medium μ2 subunit and a small σ2 subunit.". Experimental description: 04/10/2018 Pim Species is Aplysia, but the human species assignment is transferred via the NAS mechanism.

Annotated activities:
1. activity of AP2S1 [PMID 11102472]
   part of: synaptic vesicle endocytosis [PMID 11102472]

Gene products: AP2S1